Pathway: L-methionine biosynthesis via de novo pathway
Organism: Geobacter metallireducens (strain ATCC 53774 / DSM 7210 / GS-15)

Class: Amino-acid biosynthesis

Sub-pathway: O-acetyl-L-homoserine from L-homoserine
Step 1 of 1: Homoserine O-acetyltransferase, gene metXA (Gmet_2783), UniProt Q39RX3, EC 2.3.1.31
  L-homoserine + acetyl-CoA = O-acetyl-L-homoserine + CoA [RHEA:13701]
  Location: Cytoplasm
  Function: Transfers an acetyl group from acetyl-CoA to L-homoserine, forming acetyl-L-homoserine.
  Evidence for the pathway: by sequence model
